Reactions with no subsystem in Papiliotrema laurentii (part 7 of 8)
Subsystem of papla-GEM, a genome-scale metabolic model of Papiliotrema laurentii. It holds 1432 reactions and 325 genes.

- GDP-alpha-D-mannose + G00004 ⇌ H+ + GDP + G00005 in the endoplasmic reticulum. GDP-D-mannose:D-Man-alpha-(1->3)-D-Man-beta-(1->4)-D-GlcNAc-beta-(1->4)-D-GlcNAc-diphosphodolichol alpha-6-mannosyltransferase (EC 2.4.1.132, 2.4.1.257), encoded by PAPLA_02546.
- H2O + 2-O-(6-phospho-alpha-D-mannosyl)-D-glycerate → D-mannose 6-phosphate + D-Glycerate in the vacuole. 2-O-(6-phospho-alpha-D-mannosyl)-D-glycerate 6-phosphomannohydrolase (EC 3.2.1.24), encoded by PAPLA_05316 or PAPLA_05317 or PAPLA_06091 or PAPLA_06365.
- H2O + alpha-D-mannoside → alpha-D-mannopyranose + non glycosylated sugar acceptor in the vacuole. Alpha-mannosidase (EC 3.2.1.24) (Alpha-D-mannoside mannohydrolase), encoded by PAPLA_05316 or PAPLA_05317 or PAPLA_06091 or PAPLA_06365.
- O-acetyl-L-serine + hydrogen sulfide ⇌ acetate + L-cysteine in the mitochondrion. O3-acetyl-L-serine:hydrogen-sulfide 2-amino-2-carboxyethyltransferase; O3-acetyl-L-serine acetate-lyase (adding hydrogen sulfide) (EC 2.5.1.47), encoded by PAPLA_04821.
- (sulfur carrier)-H + L-cysteine ⇌ L-alanine + (sulfur carrier)-SH in the mitochondrion. L-cysteine:sulfur-acceptor sulfurtransferase (EC 2.8.1.7), encoded by PAPLA_02703.
- L-alanine [mitochondrion] → L-alanine [cytoplasm]. L-alanine transport, no gene assigned.
- ATP + H+ + (R)-Lipoate → diphosphate + Lipoyl-AMP in the cytoplasm. Putative lipoate-protein ligase A (EC 6.3.1.20) (Altered inheritance rate of mitochondria protein 22), encoded by PAPLA_03717.
- ATP + (R)-Lipoate + Apoprotein → AMP + diphosphate + Protein N6-(lipoyl)lysine in the cytoplasm. [lipoyl-carrier protein]-L-lysine:lipoate ligase (AMP-forming) (EC 6.3.1.20), encoded by PAPLA_03717.
- chloride [Golgi] ⇌ chloride [cytoplasm]. Anion/proton exchange transporter GEF1 (CLC protein GEF1) (ClC-A) (ClC-Y1) (Voltage-gated chloride channel) [Cleaved into: GEF1 N-terminal; GEF1 C-terminal], encoded by PAPLA_02334.
- H2O + ribonucleoside 5'-triphosphate → diphosphate + H+ + ribonucleoside 5'-phosphate in the cytoplasm. nucleoside-triphosphate diphosphohydrolase (EC 3.6.1.9), encoded by PAPLA_04480.
- H2O + 2'-deoxyribonucleoside 5'-triphosphate ⇌ diphosphate + H+ + 2'-deoxyribonucleoside 5'-phosphate in the cytoplasm. Inosine triphosphate pyrophosphatase (ITPase) (Inosine triphosphatase) (EC 3.6.1.9) (Hydroxylaminopurine sensitivity protein 1) (Non-canonical purine NTP pyrophosphatase) (Non-standard purine NTP pyrophosphatase) (Nucleoside-triphosphate diphosphatase) (Nucleoside-triphosphate pyrophosphatase) (NTPase), encoded by PAPLA_04480.
- octanoyl-ACP + Apoprotein ⇌ ACP1 + Protein N6-(octanoyl)lysine in the mitochondrion. octanoyl-[acp]:protein N6-octanoyltransferase (EC 2.3.1.181), encoded by PAPLA_00440.
- Apoprotein + Lipoyl-[acp] ⇌ ACP1 + Protein N6-(lipoyl)lysine in the mitochondrion. lipoyl-[acp]:protein N6-lipoyltransferase (EC 2.3.1.181), encoded by PAPLA_00440.
- ATP + beta-D-Fructose 6-phosphate → ADP + beta-D-fructose 2,6-bisphosphate + H+ in the cytoplasm. ATP:D-fructose-6-phosphate 2-phosphotransferase (EC 2.7.1.105, 3.1.3.46), encoded by PAPLA_05436 or PAPLA_06276.
- alpha-D-Glucose 6-phosphate ⇌ beta-D-Glucose 6-phosphate in the cytoplasm. alpha-D-Glucose 6-phosphate ketol-isomerase (EC 5.1.3.15), encoded by PAPLA_02149.
- H2O [endoplasmic reticulum membrane] + ATP [endoplasmic reticulum membrane] + phospholipid [endoplasmic reticulum membrane] → H+ [endoplasmic reticulum membrane] + phosphate [endoplasmic reticulum membrane] + phospholipid [Golgi membrane] + ADP [endoplasmic reticulum membrane]. Probable phospholipid-transporting ATPase DNF3 (EC 3.6.3.1) (Aminophospholipid translocase) (APT) (Phospholipid translocase) (PLT), encoded by PAPLA_01713 or PAPLA_02617 or PAPLA_03043 or PAPLA_04537.
- NAD + glycolate ⇌ glyoxylate + H+ + NADH in the cytoplasm. Glycolate:NAD+ oxidoreductase (EC 1.1.1.26), encoded by PAPLA_01749 or PAPLA_02044 or PAPLA_04094 or PAPLA_05559.
- glyoxylate [cytoplasm] ⇌ glyoxylate [extracellular]. glyoxylate transport, no gene assigned.
- glyoxylate [cytoplasm] ⇌ glyoxylate [peroxisome]. glyoxylate transport, no gene assigned.
- dolichyl D-mannosyl phosphate + G10596 ⇌ dolichyl phosphate + G10597 in the endoplasmic reticulum. Dol-P-Man:Man(7)GlcNAc(2)-PP-Dol alpha-1,6-mannosyltransferase (EC 2.4.1.260) (Asparagine-linked glycosylation protein 12) (Dolichyl-P-Man:Man(7)GlcNAc(2)-PP-dolichyl-alpha-1,6-mannosyltransferase) (Extracellular mutant protein 39) (Mannosyltransferase ALG12), encoded by PAPLA_02258.
- dolichyl phosphate + UDP-N-acetyl-alpha-D-glucosamine ⇌ N-Acetyl-D-glucosaminyldiphosphodolichol + UMP in the endoplasmic reticulum. UDP-N-acetyl-D-glucosamine:dolichyl-phosphate N-acetyl-D-glucosamine phosphotransferase (EC 2.7.8.15), encoded by PAPLA_02162.
- dolichyl phosphate [cytoplasm] ⇌ dolichyl phosphate [endoplasmic reticulum]. dolichol phosphate transport, no gene assigned.
- H2O + sucrose ⇌ D-fructose + D-glucose in the cytoplasm. sucrose glucohydrolase (EC 3.2.1.10), encoded by PAPLA_02719.
- D-fructose [cytoplasm] ⇌ D-fructose [vacuole]. Probable metabolite transport protein YBR241C, encoded by PAPLA_00061 or PAPLA_02943 or PAPLA_04658.
- D-glucose [cytoplasm] ⇌ D-glucose [vacuole]. glucose transport, vacuolar, encoded by PAPLA_00061 or PAPLA_02943 or PAPLA_04658.
- H2O + Isomaltose ⇌ D-glucose + alpha-D-Glucose in the cytoplasm. Isomaltose 6-alpha-D-glucanohydrolase (EC 3.2.1.10), encoded by PAPLA_02719.
- 2 H2O + Dextrin ⇌ 2 D-glucose in the cytoplasm. Dextrin 6-alpha-D-glucanohydrolase (EC 3.2.1.10), encoded by PAPLA_02719.
- H2O + Starch ⇌ 2 alpha-D-Glucose in the cytoplasm. Oligo-1,6-glucosidase IMA2 (EC 3.2.1.10) (Alpha-glucosidase) (Isomaltase 2), encoded by PAPLA_02719.
- hydrogen cyanide + thiosulfate ⇌ H+ + sulphite + thiocyanate in the mitochondrion. thiosulfate:cyanide sulfurtranserase (EC 2.8.1.1, 2.8.1.-), encoded by PAPLA_03218.
- Mg(2+) [cytoplasm] ⇌ Mg(2+) [mitochondrion]. Magnesium transporter MRS2, mitochondrial (RNA-splicing protein MRS2), encoded by PAPLA_03853.
- H2O + polyphosphate ⇌ H+ + 2 phosphate in the cytoplasm. Polyphosphate phosphohydrolase (EC 3.6.1.10, 3.6.1.-, 3.6.1.11), encoded by PAPLA_05027.
- ATP [cytoplasm] + H2O [cytoplasm] + Cu2(+) [cytoplasm] → ADP [cytoplasm] + H+ [cytoplasm] + phosphate [cytoplasm] + Cu2(+) [Golgi]. Copper-transporting ATPase (EC 3.6.3.54) (Cu(2+)-ATPase), encoded by PAPLA_05831.
- ATP [mitochondrion] + H2O [mitochondrion] + porphyrin [mitochondrion] ⇌ ADP [mitochondrion] + H+ [mitochondrion] + phosphate [mitochondrion] + porphyrin [cytoplasm]. Iron-sulfur clusters transporter ATM1, mitochondrial, encoded by PAPLA_00035 or PAPLA_04854 or PAPLA_05306.
- 0.1418 Ala-tRNA(Ala) + 0.13622 Arg-tRNA(Arg) + 0.11315 Asn-tRNA(Asn) + 0.1323 Asp-tRNA(Asp) + 0.051611 Cys-tRNA(Cys) + 0.12183 Gln-tRNA(Gln) + 0.13162 Glu-tRNA(Glu) + 0.13881 Gly-tRNA(Gly) + 0.098452 His-tRNA(His) + 0.12639 Ile-tRNA(Ile) + 0.14002 Leu-tRNA(Leu) + 0.12387 Lys-tRNA(Lys) + 0.096673 Met-tRNA(Met) + 0.11406 Phe-tRNA(Phe) + 0.13324 Pro-tRNA(Pro) + 0.13941 Ser-tRNA(Ser) + 0.13488 Thr-tRNA(Thr) + 0.072299 Trp-tRNA(Trp) + 0.09956 Tyr-tRNA(Tyr) + 0.13672 Val-tRNA(Val) → 0.1418 tRNA(Ala) + 0.13622 tRNA(Arg) + 0.11315 tRNA(Asn) + 0.1323 tRNA(Asp) + 0.051611 tRNA(Cys) + 0.12183 tRNA(Gln) + 0.13162 tRNA(Glu) + 0.13881 tRNA(Gly) + 0.098452 tRNA(His) + 0.12639 tRNA(Ile) + 0.14002 tRNA(Leu) + 0.12387 tRNA(Lys) + 0.096673 tRNA(Met) + 0.11406 tRNA(Phe) + 0.13324 tRNA(Pro) + 0.13941 tRNA(Ser) + 0.13488 tRNA(Thr) + 0.072299 tRNA(Trp) + 0.09956 tRNA(Tyr) + 0.13672 tRNA(Val) + protein in the cytoplasm. protein pseudoreaction, no gene assigned.
- (R)-mevalonate [extracellular] ⇌ (R)-mevalonate [cytoplasm]. (R)-mevalonate transport, no gene assigned.
- (R,R)-2,3-butanediol [cytoplasm] ⇌ (R,R)-2,3-butanediol [extracellular]. (R,R)-butanediol transport, no gene assigned.
- 5-formyltetrahydrofolic acid [extracellular] ⇌ 5-formyltetrahydrofolic acid [cytoplasm]. 5-formyltetrahydrofolic acid transport, no gene assigned.
- ethyl acetate [cytoplasm] → ethyl acetate [extracellular]. acetic ester transport, no gene assigned.
- ethanolamine [extracellular] ⇌ ethanolamine [cytoplasm]. ethanolamine transport, no gene assigned.
- glycogen [cytoplasm] → glycogen [vacuole]. glycogen vacuolar 'transport' via autophagy, no gene assigned.
- isoamyl acetate [cytoplasm] → isoamyl acetate [extracellular]. isoamyl acetate transport, no gene assigned.
- isobutyl acetate [cytoplasm] → isobutyl acetate [extracellular]. isobutyl acetate transport, no gene assigned.
- isopentenyl diphosphate [cytoplasm] ⇌ isopentenyl diphosphate [mitochondrion]. isopentenyl diphosphate transport, no gene assigned.
- pentaprenyl diphosphate [cytoplasm] ⇌ pentaprenyl diphosphate [mitochondrion]. pentaprenyl diphosphate transport, no gene assigned.
- taurine [cytoplasm] ⇌ taurine [extracellular]. taurine transport, no gene assigned.
- (1->3)-beta-D-glucan [cell envelope] ⇌ (1->3)-beta-D-glucan [cytoplasm]. (1->3)-beta-D-glucan transport, no gene assigned.
- 1D-myo-inositol 1-phosphate [endoplasmic reticulum] ⇌ 1D-myo-inositol 1-phosphate [cytoplasm]. 1D-myo-inositol 1-phosphate transport, no gene assigned.
- 7-phospho-2-dehydro-3-deoxy-D-arabino-heptonic acid [cytoplasm] ⇌ 7-phospho-2-dehydro-3-deoxy-D-arabino-heptonic acid [mitochondrion]. 2-dehydro-3-deoxy-D-arabino-heptonate7-phohsphate transport, no gene assigned.
- 2-dehydropantoate [cytoplasm] ⇌ 2-dehydropantoate [mitochondrion]. 2-dehydropantoate transport, no gene assigned.
- 2-isopropylmalate [cytoplasm] ⇌ 2-isopropylmalate [extracellular]. 2-isopropylmalate transport, no gene assigned.
- 2-isopropylmalate [cytoplasm] ⇌ 2-isopropylmalate [mitochondrion]. 2-isopropylmalate transport, no gene assigned.
- 2-methylbutanol [cytoplasm] ⇌ 2-methylbutanol [extracellular]. 2-methyl-1-butanol transport, no gene assigned.
- 2-methylbutanol [cytoplasm] ⇌ 2-methylbutanol [mitochondrion]. 2-methyl-1-butanol transport, no gene assigned.
- 2-methylbutanal [cytoplasm] ⇌ 2-methylbutanal [extracellular]. 2-methylbutanal transport, no gene assigned.
- 2-methylbutanal [cytoplasm] ⇌ 2-methylbutanal [mitochondrion]. 2-methylbutanal transport, no gene assigned.
- isobutyraldehyde [cytoplasm] ⇌ isobutyraldehyde [extracellular]. 2-methylpropanal transport, no gene assigned.
- isobutyraldehyde [cytoplasm] ⇌ isobutyraldehyde [mitochondrion]. 2-methylpropanal transport, no gene assigned.
- 2-phenylethanol [extracellular] ⇌ 2-phenylethanol [cytoplasm]. 2-phenylethanol transport, no gene assigned.
- 2-phenylethanol [mitochondrion] ⇌ 2-phenylethanol [cytoplasm]. 2-phenylethanol transport, no gene assigned.
- (2S)-2-isopropyl-3-oxosuccinate [cytoplasm] ⇌ (2S)-2-isopropyl-3-oxosuccinate [mitochondrion]. 3-carboxy-4-methyl-2-oxopentanoate transport, no gene assigned.
- (S)-3-methyl-2-oxopentanoate [extracellular] ⇌ (S)-3-methyl-2-oxopentanoate [cytoplasm]. 3-methyl-oxopentanoate trasport, no gene assigned.
- (S)-3-methyl-2-oxopentanoate [cytoplasm] ⇌ (S)-3-methyl-2-oxopentanoate [mitochondrion]. 3-methyl-2-oxopentanoate transport, no gene assigned.
- 3-methylbutanal [cytoplasm] ⇌ 3-methylbutanal [extracellular]. 3-methylbutanal transport, no gene assigned.
- 3-methylbutanal [cytoplasm] ⇌ 3-methylbutanal [mitochondrion]. 3-methylbutanal transport, no gene assigned.
- 3-hexaprenyl-4-hydroxybenzoic acid [cytoplasm] ⇌ 3-hexaprenyl-4-hydroxybenzoic acid [mitochondrion]. 3-octaprenyl-4-hydroxybenzoate transport, no gene assigned.
- 4-hydroxy-2-oxoglutarate [cytoplasm] ⇌ 4-hydroxy-2-oxoglutarate [mitochondrion]. 4-hydroxy-2-oxoglutarate transport, no gene assigned.
- 4-hydroxy-2-oxoglutarate [cytoplasm] ⇌ 4-hydroxy-2-oxoglutarate [peroxisome]. 4-hydroxy-2-oxoglutarate transport, no gene assigned.
- 4-hydroxybenzoate [cytoplasm] ⇌ 4-hydroxybenzoate [mitochondrion]. 4-hydroxybenzoate transport, no gene assigned.
- 7,8-diaminononanoate [extracellular] ⇌ 7,8-diaminononanoate [cytoplasm]. 7,8-diaminononanoate transport, no gene assigned.
- acetaldehyde [mitochondrion] ⇌ acetaldehyde [cytoplasm]. acetaldehyde transport, no gene assigned.
- acetaldehyde [extracellular] ⇌ acetaldehyde [cytoplasm]. acetaldehyde transport, no gene assigned.
- acetyl-CoA [cytoplasm] ⇌ acetyl-CoA [nucleus]. acetyl-CoA transport, no gene assigned.
- O-acetylcarnitine [peroxisome] → O-acetylcarnitine [cytoplasm]. acetylcarnitine transport, no gene assigned.
- ADP [cytoplasm] ⇌ ADP [nucleus]. ADP transport, no gene assigned.
- ADP [cytoplasm] ⇌ ADP [endoplasmic reticulum]. ADP transport, no gene assigned.
- AMP [nucleus] ⇌ AMP [cytoplasm]. AMP transport, no gene assigned.
- ATP [cytoplasm] ⇌ ATP [nucleus]. ATP diffusion, no gene assigned.
- ATP [cytoplasm] ⇌ ATP [endoplasmic reticulum]. ATP transport, no gene assigned.
- ceramide-1 (C24) [Golgi] ⇌ ceramide-1 (C24) [endoplasmic reticulum]. ceramide transport, no gene assigned.
- ceramide-1 (C24) + H+ + NADPH + oxygen → ceramide-2' (C24) + H2O + NADP(+) in the endoplasmic reticulum. ceramide-1 hydroxylase (24C) (EC 1.-.-.-), encoded by PAPLA_02193.
- ceramide-2' (C24) [endoplasmic reticulum] ⇌ ceramide-2' (C24) [Golgi]. ceramide-2' (sphinganine:n-C24:0OH) transport, no gene assigned.
- ceramide-2 (C24) [Golgi] ⇌ ceramide-2 (C24) [endoplasmic reticulum]. ceramide transport, no gene assigned.
- ceramide-2 (C24) + H+ + NADPH + oxygen → ceramide-3 (C24) + H2O + NADP(+) in the endoplasmic reticulum. ceramide-3 synthase (24C) (EC 1.-.-.-), encoded by PAPLA_02193.
- ceramide-3 (C24) + H+ + NADPH + oxygen → ceramide-4 (C24) + H2O + NADP(+) in the endoplasmic reticulum. ceramide-4 synthase (24C) (EC 1.-.-.-), encoded by PAPLA_02193.
- ceramide-4 (C24) [Golgi] ⇌ ceramide-4 (C24) [endoplasmic reticulum]. ceramide transport, no gene assigned.
- ceramide-3 (C24) [endoplasmic reticulum] ⇌ ceramide-3 (C24) [Golgi]. ceramide-3 (Phytosphingosine:n-C24:0OH) transport, no gene assigned.
- ceramide-1 (C26) [Golgi] ⇌ ceramide-1 (C26) [endoplasmic reticulum]. ceramide transport, no gene assigned.
- ceramide-1 (C26) + H+ + NADPH + oxygen → ceramide-2' (C26) + H2O + NADP(+) in the endoplasmic reticulum. ceramide-1 hydroxylase (26C) (EC 1.-.-.-), encoded by PAPLA_02193.
- ceramide-2' (C26) [endoplasmic reticulum] ⇌ ceramide-2' (C26) [Golgi]. ceramide-2' (sphinganine:n-C26:0OH) transport, no gene assigned.
- ceramide-2 (C26) [Golgi] ⇌ ceramide-2 (C26) [endoplasmic reticulum]. ceramide transport, no gene assigned.
- ceramide-2 (C26) + H+ + NADPH + oxygen → ceramide-3 (C26) + H2O + NADP(+) in the endoplasmic reticulum. ceramide-3 synthase (26C) (EC 1.-.-.-), encoded by PAPLA_02193.
- ceramide-3 (C26) + H+ + NADPH + oxygen → ceramide-4 (C26) + H2O + NADP(+) in the endoplasmic reticulum. ceramide-4 synthase (26C) (EC 1.-.-.-), encoded by PAPLA_02193.
- ceramide-4 (C26) [Golgi] ⇌ ceramide-4 (C26) [endoplasmic reticulum]. ceramide transport, no gene assigned.
- ceramide-3 (C26) [endoplasmic reticulum] ⇌ ceramide-3 (C26) [Golgi]. ceramide-3 (Phytosphingosine:n-C26:0OH) transport, no gene assigned.
- CO2 [cytoplasm] ⇌ CO2 [endoplasmic reticulum]. CO2 transport, no gene assigned.
- CO2 [nucleus] ⇌ CO2 [cytoplasm]. CO2 transport, no gene assigned.
- CO2 [cytoplasm] ⇌ CO2 [peroxisome]. CO2 transport, no gene assigned.
- CO2 [cytoplasm] ⇌ CO2 [mitochondrion]. CO2 transport, no gene assigned.
- CO2 [cytoplasm] ⇌ CO2 [extracellular]. CO2 transport, no gene assigned.
- CoA [cytoplasm] ⇌ CoA [endoplasmic reticulum]. coenzyme A transport, no gene assigned.
- CoA [cytoplasm] ⇌ CoA [nucleus]. coenzyme A transport, no gene assigned.
- CoA [peroxisome] ⇌ CoA [cytoplasm]. coenzyme A transport, no gene assigned.
- D-arabinose [extracellular] ⇌ D-arabinose [cytoplasm]. D-arabinose transport, no gene assigned.
- D-arabinose + NAD → D-arabinono-1,4-lactone + H+ + NADH in the cytoplasm. D-arabinose 1-dehydrogenase (NAD) (EC 1.1.1.116), encoded by PAPLA_06168.
- D-arabinose + H+ + NADPH → NADP(+) + D-arabinitol in the cytoplasm. arabinose reductase (D-arabinose), no gene assigned.
- NAD + D-arabinitol → D-xylulose + H+ + NADH in the cytoplasm. D-arabinitol:NAT 4-oxidoreductase (EC 1.1.1.11), no gene assigned.
- D-erythrose 4-phosphate [cytoplasm] ⇌ D-erythrose 4-phosphate [mitochondrion]. D-erythrose 4-phosphate transport, no gene assigned.
- alpha-D-glucosamine 6-phosphate [extracellular] ⇌ alpha-D-glucosamine 6-phosphate [cytoplasm]. D-glucosamine 6-phosphate uniport, no gene assigned.
- D-glucitol [extracellular] ⇌ D-glucitol [cytoplasm]. D-sorbitol transport, no gene assigned.
- deamido-NAD(+) [cytoplasm] ⇌ deamido-NAD(+) [nucleus]. deamino-NAD+ diffusion, no gene assigned.
- 2'-deoxyadenosine [extracellular] → 2'-deoxyadenosine [cytoplasm]. deoxyadenosine transport, no gene assigned.
- 2'-deoxyinosine [extracellular] → 2'-deoxyinosine [cytoplasm]. deoxyinosine transport, no gene assigned.
- dGDP [cytoplasm] ⇌ dGDP [nucleus]. dGDP transport, no gene assigned.
- dihydrofolic acid [cytoplasm] ⇌ dihydrofolic acid [mitochondrion]. dihydrofolate transport, no gene assigned.
- 7,8-dihydropteroate [cytoplasm] ⇌ 7,8-dihydropteroate [mitochondrion]. dihydropteroate transport, no gene assigned.
- dihydroxyacetone phosphate [mitochondrion] ⇌ dihydroxyacetone phosphate [cytoplasm]. dihydroxyacetone phosphate transport, no gene assigned.
- dihydroxyacetone phosphate [cytoplasm] ⇌ dihydroxyacetone phosphate [endoplasmic reticulum membrane]. dihydroxyacetone phosphate transport, cytoplasm-ER membrane, no gene assigned.
- dihydroxyacetone phosphate [cytoplasm] ⇌ dihydroxyacetone phosphate [lipid particle]. dihydroxyacetone phosphate transport, cytoplasm-lipid particle, no gene assigned.
- diphosphate [cytoplasm] ⇌ diphosphate [peroxisome]. diphosphate transport, no gene assigned.
- dTTP [extracellular] ⇌ dTTP [cytoplasm]. dTTP uniport, no gene assigned.
- dTTP + H2O → diphosphate + dTMP + H+ in the cytoplasm. dTTP diphosphohydrolase (EC 3.6.1.9), encoded by PAPLA_04480.
- dUDP [cytoplasm] ⇌ dUDP [nucleus]. dUDP diffusion, no gene assigned.
- dUMP [cytoplasm] ⇌ dUMP [nucleus]. dUMP transport, no gene assigned.
- farnesyl diphosphate [cytoplasm] ⇌ farnesyl diphosphate [mitochondrion]. farnesyl diphosphate transport, no gene assigned.
- formate [mitochondrion] → formate [cytoplasm]. formate transport, no gene assigned.
- formate [extracellular] ⇌ formate [cytoplasm]. formate transport, no gene assigned.
- GDP [Golgi] ⇌ GDP [cytoplasm]. GDP transport, no gene assigned.
- GDP [cytoplasm] ⇌ GDP [nucleus]. GDP transport, no gene assigned.
- glycerol 3-phosphate [cytoplasm] ⇌ glycerol 3-phosphate [mitochondrion]. glycerol-3-phosphate shuttle, no gene assigned.
- glycolaldehyde [extracellular] ⇌ glycolaldehyde [cytoplasm]. glycoaldehyde transport, no gene assigned.
- glycolaldehyde [cytoplasm] ⇌ glycolaldehyde [mitochondrion]. glycoaldehyde transport, no gene assigned.
- guanosine [extracellular] → guanosine [cytoplasm]. guanosine transport, no gene assigned.
- guanosine [cytoplasm] → guanosine [mitochondrion]. guanosine transport, no gene assigned.
- H+ [extracellular] → H+ [cytoplasm]. H+ diffusion, no gene assigned.
- H+ [cytoplasm] ⇌ H+ [endoplasmic reticulum]. H+ diffusion, no gene assigned.
- H+ [cytoplasm] ⇌ H+ [Golgi]. H+ diffusion, no gene assigned.
- H+ [cytoplasm] ⇌ H+ [lipid particle]. H+ diffusion, no gene assigned.
- H+ [cytoplasm] ⇌ H+ [nucleus]. H+ diffusion, no gene assigned.
- H+ [cytoplasm] ⇌ H+ [peroxisome]. H+ diffusion, no gene assigned.
- H+ [cytoplasm] ⇌ H+ [vacuole]. H+ diffusion, no gene assigned.
- palmitoleate [extracellular] ⇌ palmitoleate [cytoplasm]. hexadecenoate (n-C16:1) transport, no gene assigned.
- palmitoleate [cytoplasm] ⇌ palmitoleate [peroxisome]. fatty acid transport, no gene assigned.
- palmitoleate [cytoplasm] ⇌ palmitoleate [endoplasmic reticulum membrane]. palmitoleate transport, cytoplasm-ER membrane, no gene assigned.
- palmitoleate [cytoplasm] ⇌ palmitoleate [lipid particle]. hexadecenoate (n-C16:1) transport, cytoplasm-lipid particle, no gene assigned.
- palmitoleate [cell envelope] ⇌ palmitoleate [cytoplasm]. palmitoleate transport, cell envelope-cytoplasm, no gene assigned.
- hydrogen peroxide [cytoplasm] ⇌ hydrogen peroxide [nucleus]. hydrogen peroxide transport, no gene assigned.
- 3-hydroxy-3-methylglutaryl-CoA [cytoplasm] ⇌ 3-hydroxy-3-methylglutaryl-CoA [mitochondrion]. hydroxymethylglutaryl-CoA transport, no gene assigned.
- hypoxanthine [extracellular] ⇌ hypoxanthine [cytoplasm]. hypoxanthine transport, no gene assigned.
- indol-3-ylacetaldehyde [cytoplasm] ⇌ indol-3-ylacetaldehyde [mitochondrion]. indole-3-acetaldehyde transport, no gene assigned.
- indol-3-ylacetaldehyde [cytoplasm] ⇌ indol-3-ylacetaldehyde [extracellular]. indole-3-acetaldehyde transport, no gene assigned.
- indole-3-acetate [cytoplasm] ⇌ indole-3-acetate [mitochondrion]. indole-3-acetate transport, no gene assigned.
- inosine [extracellular] → inosine [cytoplasm]. inosine transport, no gene assigned.
- inositol-P-ceramide B (C24) [Golgi] ⇌ inositol-P-ceramide B (C24) [endoplasmic reticulum]. IPC transport, no gene assigned.
- inositol-P-ceramide B' (C24) [Golgi] ⇌ inositol-P-ceramide B' (C24) [endoplasmic reticulum]. IPC transport, no gene assigned.
- inositol-P-ceramide C (C24) [Golgi] ⇌ inositol-P-ceramide C (C24) [endoplasmic reticulum]. IPC transport, no gene assigned.
- inositol-P-ceramide D (C24) [Golgi] ⇌ inositol-P-ceramide D (C24) [endoplasmic reticulum]. IPC transport, no gene assigned.
- inositol-P-ceramide B (C26) [Golgi] ⇌ inositol-P-ceramide B (C26) [endoplasmic reticulum]. IPC transport, no gene assigned.
- inositol-P-ceramide B' (C26) [Golgi] ⇌ inositol-P-ceramide B' (C26) [endoplasmic reticulum]. IPC transport, no gene assigned.
- inositol-P-ceramide C (C26) [Golgi] ⇌ inositol-P-ceramide C (C26) [endoplasmic reticulum]. IPC transport, no gene assigned.
- inositol-P-ceramide D (C26) [Golgi] ⇌ inositol-P-ceramide D (C26) [endoplasmic reticulum]. IPC transport, no gene assigned.
- L-arabinitol [extracellular] ⇌ L-arabinitol [cytoplasm]. L-arabinitol transport, no gene assigned.
- L-arabinose [extracellular] ⇌ L-arabinose [cytoplasm]. L-arabinoase transport, no gene assigned.
- (R)-carnitine [mitochondrion] → (R)-carnitine [cytoplasm]. L-carnitine transport, no gene assigned.
- erythro-4-hydroxy-L-glutamic acid [cytoplasm] ⇌ erythro-4-hydroxy-L-glutamic acid [mitochondrion]. L-erythro-4-hydroxyglutamate transport, no gene assigned.
- erythro-4-hydroxy-L-glutamic acid [cytoplasm] ⇌ erythro-4-hydroxy-L-glutamic acid [peroxisome]. L-erythro-4-hydroxyglutamate transport, no gene assigned.
- L-homoserine [extracellular] ⇌ L-homoserine [cytoplasm]. L-homoserine transport, no gene assigned.
- L-isoleucine [mitochondrion] → L-isoleucine [cytoplasm]. L-isoleucine transport, no gene assigned.
- L-glucitol [extracellular] ⇌ L-glucitol [cytoplasm]. L-sorbitol transport, no gene assigned.
- inositol phosphomannosylinositol phosphoceramide A (C24) [Golgi] ⇌ inositol phosphomannosylinositol phosphoceramide A (C24) [endoplasmic reticulum]. M(IP)2C transport, no gene assigned.
- inositol phosphomannosylinositol phosphoceramide B (C24) [Golgi] ⇌ inositol phosphomannosylinositol phosphoceramide B (C24) [endoplasmic reticulum]. M(IP)2C transport, no gene assigned.
- inositol phosphomannosylinositol phosphoceramide B' (C24) [Golgi] ⇌ inositol phosphomannosylinositol phosphoceramide B' (C24) [endoplasmic reticulum]. M(IP)2C transport, no gene assigned.
- inositol phosphomannosylinositol phosphoceramide C (C24) [Golgi] ⇌ inositol phosphomannosylinositol phosphoceramide C (C24) [endoplasmic reticulum]. M(IP)2C transport, no gene assigned.
- inositol phosphomannosylinositol phosphoceramide D (C24) [Golgi] ⇌ inositol phosphomannosylinositol phosphoceramide D (C24) [endoplasmic reticulum]. M(IP)2C transport, no gene assigned.
- inositol phosphomannosylinositol phosphoceramide A (C26) [Golgi] ⇌ inositol phosphomannosylinositol phosphoceramide A (C26) [endoplasmic reticulum]. M(IP)2C transport, no gene assigned.
- inositol phosphomannosylinositol phosphoceramide B (C26) [Golgi] ⇌ inositol phosphomannosylinositol phosphoceramide B (C26) [endoplasmic reticulum]. M(IP)2C transport, no gene assigned.
- inositol phosphomannosylinositol phosphoceramide B' (C26) [Golgi] ⇌ inositol phosphomannosylinositol phosphoceramide B' (C26) [endoplasmic reticulum]. M(IP)2C transport, no gene assigned.
- inositol phosphomannosylinositol phosphoceramide C (C26) [Golgi] ⇌ inositol phosphomannosylinositol phosphoceramide C (C26) [endoplasmic reticulum]. M(IP)2C transport, no gene assigned.
- inositol phosphomannosylinositol phosphoceramide D (C26) [Golgi] ⇌ inositol phosphomannosylinositol phosphoceramide D (C26) [endoplasmic reticulum]. M(IP)2C transport, no gene assigned.
- mannan [cytoplasm] ⇌ mannan [endoplasmic reticulum]. mannan transport, no gene assigned.
- L-methionine [mitochondrion] → L-methionine [cytoplasm]. methionine transport, no gene assigned.
- mannosylinositol phosphorylceramide A (C24) [Golgi] ⇌ mannosylinositol phosphorylceramide A (C24) [endoplasmic reticulum]. MIPC transport, no gene assigned.
- mannosylinositol phosphorylceramide B (C24) [Golgi] ⇌ mannosylinositol phosphorylceramide B (C24) [endoplasmic reticulum]. MIPC transport, no gene assigned.
- mannosylinositol phosphorylceramide B' (C24) [Golgi] ⇌ mannosylinositol phosphorylceramide B' (C24) [endoplasmic reticulum]. MIPC transport, no gene assigned.
- mannosylinositol phosphorylceramide C (C24) [Golgi] ⇌ mannosylinositol phosphorylceramide C (C24) [endoplasmic reticulum]. MIPC transport, no gene assigned.
- mannosylinositol phosphorylceramide D (C24) [Golgi] ⇌ mannosylinositol phosphorylceramide D (C24) [endoplasmic reticulum]. MIPC transport, no gene assigned.
- mannosylinositol phosphorylceramide A (C26) [Golgi] ⇌ mannosylinositol phosphorylceramide A (C26) [endoplasmic reticulum]. MIPC transport, no gene assigned.
- mannosylinositol phosphorylceramide B (C26) [Golgi] ⇌ mannosylinositol phosphorylceramide B (C26) [endoplasmic reticulum]. MIPC transport, no gene assigned.
- mannosylinositol phosphorylceramide B' (C26) [Golgi] ⇌ mannosylinositol phosphorylceramide B' (C26) [endoplasmic reticulum]. MIPC transport, no gene assigned.
- mannosylinositol phosphorylceramide C (C26) [Golgi] ⇌ mannosylinositol phosphorylceramide C (C26) [endoplasmic reticulum]. MIPC transport, no gene assigned.
- mannosylinositol phosphorylceramide D (C26) [Golgi] ⇌ mannosylinositol phosphorylceramide D (C26) [endoplasmic reticulum]. MIPC transport, no gene assigned.
- NADPH [cytoplasm] ⇌ NADPH [endoplasmic reticulum]. NADPH transport, no gene assigned.
- ammonium [cytoplasm] ⇌ ammonium [mitochondrion]. NH3 transport, no gene assigned.
- NMN [extracellular] → NMN [cytoplasm]. NMN transport, no gene assigned.
- NMN [cytoplasm] ⇌ NMN [nucleus]. NMN transport, no gene assigned.
- NMN [cytoplasm] ⇌ NMN [peroxisome]. NMN transport, no gene assigned.
- oxygen [cytoplasm] ⇌ oxygen [endoplasmic reticulum]. O2 transport, no gene assigned.
- oxygen [cytoplasm] ⇌ oxygen [mitochondrion]. O2 transport, no gene assigned.
- oxygen [extracellular] ⇌ oxygen [cytoplasm]. O2 transport, no gene assigned.
- oxygen [cytoplasm] ⇌ oxygen [peroxisome]. O2 transport, no gene assigned.
- glutathione disulfide [extracellular] → glutathione disulfide [cytoplasm]. oxidized glutathione uniport, no gene assigned.
- palmitoyl-CoA [cytoplasm] ⇌ palmitoyl-CoA [endoplasmic reticulum]. palmitoyl-CoA transport, no gene assigned.
- pantetheine 4'-phosphate [cytoplasm] ⇌ pantetheine 4'-phosphate [mitochondrion]. panthetheine 4'-phosphate transport, no gene assigned.
- adenosine 3',5'-bismonophosphate [extracellular] ⇌ adenosine 3',5'-bismonophosphate [cytoplasm]. PAP uniport, no gene assigned.
- adenosine 3',5'-bismonophosphate [cytoplasm] ⇌ adenosine 3',5'-bismonophosphate [mitochondrion]. adenosine 3',5'-bisphosphate transport, no gene assigned.
- phenylacetaldehyde [cytoplasm] ⇌ phenylacetaldehyde [extracellular]. phenylacetaldehyde transport, no gene assigned.
- phenylacetaldehyde [cytoplasm] ⇌ phenylacetaldehyde [mitochondrion]. phenylacetaldehyde transport, no gene assigned.
- phosphate [cytoplasm] ⇌ phosphate [vacuole]. phosphate transport, no gene assigned.
- protoporphyrinogen [cytoplasm] ⇌ protoporphyrinogen [mitochondrion]. protoporphyrinogen IX transport, no gene assigned.
- PRPP [cytoplasm] ⇌ PRPP [mitochondrion]. PRPP transport, no gene assigned.
- diphosphate [cytoplasm] ⇌ diphosphate [mitochondrion]. pyrophosphate transport, no gene assigned.
- quinolinate [cytoplasm] ⇌ quinolinate [mitochondrion]. quinolinate transport, no gene assigned.
- riboflavin [extracellular] → riboflavin [cytoplasm]. riboflavin transport, no gene assigned.
- riboflavin [cytoplasm] → riboflavin [mitochondrion]. riboflavin transport, no gene assigned.
- D-ribose [extracellular] → D-ribose [cytoplasm]. ribose transporter, no gene assigned.
- squalene [cytoplasm] ⇌ squalene [endoplasmic reticulum]. squalene transport, no gene assigned.
- (S)-2,3-epoxysqualene [endoplasmic reticulum] ⇌ (S)-2,3-epoxysqualene [cytoplasm]. squalene-2,3-epoxide transport, no gene assigned.
- trehalose [cytoplasm] ⇌ trehalose [vacuole]. trehalose vacuolar transport, no gene assigned.
- tryptophol [cytoplasm] ⇌ tryptophol [extracellular]. tryptophol transport, no gene assigned.
- tryptophol [cytoplasm] ⇌ tryptophol [mitochondrion]. tryptophol transport, no gene assigned.
- H2O [cytoplasm] ⇌ H2O [endoplasmic reticulum]. water diffusion, no gene assigned.
- H2O [cytoplasm] ⇌ H2O [Golgi]. water diffusion, no gene assigned.
- H2O [cytoplasm] ⇌ H2O [mitochondrion]. water diffusion, no gene assigned.
- H2O [cytoplasm] ⇌ H2O [nucleus]. water diffusion, no gene assigned.
- H2O [cytoplasm] ⇌ H2O [peroxisome]. water diffusion, no gene assigned.
- H2O [cytoplasm] ⇌ H2O [vacuole]. water diffusion, no gene assigned.
- 9H-xanthine [extracellular] ⇌ 9H-xanthine [cytoplasm]. xanthine transport, no gene assigned.
- 9H-xanthine + PRPP → diphosphate + xanthosine-5-phosphate in the cytoplasm. xanthine phosphoribosyltransferase (EC 2.4.2.-), encoded by PAPLA_05185.
- xylitol [extracellular] ⇌ xylitol [cytoplasm]. xylitol transport, no gene assigned.
- CoA [cytoplasm] ⇌ CoA [lipid particle]. coenzyme A: cytoplasm to LP, no gene assigned.
- H+ [cytoplasm] → H+ [mitochondrion]. proton leak, no gene assigned.
- 14-demethyllanosterol [extracellular] ⇌ 14-demethyllanosterol [cytoplasm]. 14-demethyllanosterol transport, no gene assigned.
- ergosta-5,7,22,24(28)-tetraen-3beta-ol [extracellular] ⇌ ergosta-5,7,22,24(28)-tetraen-3beta-ol [cytoplasm]. ergosta-5,7,22,24(28)-tetraen-3beta-ol transport, no gene assigned.
- ergosta-5,7,22,24(28)-tetraen-3beta-ol [cytoplasm] ⇌ ergosta-5,7,22,24(28)-tetraen-3beta-ol [endoplasmic reticulum]. ergosta-5,6,22,24,(28)-tetraen-3beta-ol transport, no gene assigned.
- decanoate [extracellular] ⇌ decanoate [cytoplasm]. decanoate (n-C10:0) transport, no gene assigned.
- decanoate [cytoplasm] ⇌ decanoate [peroxisome]. fatty acid transport, no gene assigned.
- butyrate [extracellular] ⇌ butyrate [cytoplasm]. butyrate (n-C4:0) transport, no gene assigned.
- butyrate [cytoplasm] ⇌ butyrate [peroxisome]. butyrate (n-C4:0) transport, cytoplasm-peroxisome, no gene assigned.
- hexanoate [extracellular] ⇌ hexanoate [cytoplasm]. hexanoate (n-C6:0) transport, no gene assigned.
- hexanoate [cytoplasm] ⇌ hexanoate [peroxisome]. hexanoate (n-C6:0) transport, cytoplasm-peroxisome, no gene assigned.
- malonyl-CoA [cytoplasm] ⇌ malonyl-CoA [endoplasmic reticulum membrane]. malonyl-CoA transport, cytoplasm-ER membrane, no gene assigned.
- lauroyl-CoA [cytoplasm] ⇌ lauroyl-CoA [endoplasmic reticulum membrane]. lauroyl-CoA transport, cytoplasm-ER membrane, no gene assigned.
- myristoyl-CoA [cytoplasm] ⇌ myristoyl-CoA [endoplasmic reticulum membrane]. myristoyl-CoA transport, cytoplasm-ER membrane, no gene assigned.
- palmitoleoyl-CoA(4-) [cytoplasm] ⇌ palmitoleoyl-CoA(4-) [endoplasmic reticulum membrane]. palmitoleoyl-CoA transport, cytoplasm-ER membrane, no gene assigned.
- H+ [cytoplasm] ⇌ H+ [endoplasmic reticulum membrane]. H+ transport, cytoplasm-ER membrane, no gene assigned.
- H2O [cytoplasm] ⇌ H2O [endoplasmic reticulum membrane]. H2O transport, cytoplasm-ER membrane, no gene assigned.
- CO2 [cytoplasm] ⇌ CO2 [endoplasmic reticulum membrane]. CO2 transport, cytoplasm-ER membrane, no gene assigned.
- CoA [cytoplasm] ⇌ CoA [endoplasmic reticulum membrane]. coenzyme A transport, cytoplasm-ER membrane, no gene assigned.
- NADPH [cytoplasm] ⇌ NADPH [endoplasmic reticulum membrane]. NADPH transport, cytoplasm-ER membrane, no gene assigned.
- oxygen [cytoplasm] ⇌ oxygen [endoplasmic reticulum membrane]. O2 transport, cytoplasm-ER membrane, no gene assigned.
- NADH [cytoplasm] ⇌ NADH [endoplasmic reticulum membrane]. NADH transport, cytoplasm-ER membrane, no gene assigned.
- NAD [cytoplasm] ⇌ NAD [endoplasmic reticulum membrane]. NAD transport, cytoplasm-ER membrane, no gene assigned.
- glycerol 3-phosphate [cytoplasm] ⇌ glycerol 3-phosphate [endoplasmic reticulum membrane]. glycerol 3-phosphate transport, cytoplasm-ER membrane, no gene assigned.
- diphosphate [cytoplasm] ⇌ diphosphate [endoplasmic reticulum membrane]. diphosphate transport, cytoplasm-ER membrane, no gene assigned.
- phosphate [cytoplasm] ⇌ phosphate [endoplasmic reticulum membrane]. phosphate transport, cytoplasm-ER membrane, no gene assigned.
- CTP [cytoplasm] ⇌ CTP [endoplasmic reticulum membrane]. CTP transport, cytoplasm-ER membrane, no gene assigned.
- phosphatidate (1-18:1, 2-18:1) + H+ + CTP ⇌ CDP-diacylglycerol (1-18:1, 2-18:1) + diphosphate in the endoplasmic reticulum membrane. CDP-diacylglycerol synthase (1-18:1, 2-18:1), endoplasmic reticulum membrane, encoded by PAPLA_02551.
- phosphatidate (1-18:1, 2-18:2) + H+ + CTP ⇌ CDP-diacylglycerol (1-18:1, 2-18:2) + diphosphate in the endoplasmic reticulum membrane. CDP-diacylglycerol synthase (1-18:1, 2-18:2), endoplasmic reticulum membrane, encoded by PAPLA_02551.
- diglyceride (1-18:1, 2-18:1) + CTP → phosphatidate (1-18:1, 2-18:1) + H+ + CDP in the endoplasmic reticulum membrane. DAG kinase (1-18:1, 2-18:1), endoplasmic reticulum membrane, encoded by PAPLA_05258.
- phosphatidate (1-18:1, 2-18:1) + H2O → diglyceride (1-18:1, 2-18:1) + phosphate in the endoplasmic reticulum membrane. PA phosphatase (1-18:1, 2-18:1), endoplasmic reticulum membrane, encoded by PAPLA_05530.
- diglyceride (1-18:1, 2-18:1) + CDP-choline → phosphatidylcholine (1-18:1, 2-18:1) + H+ + CMP in the endoplasmic reticulum membrane. cholinephosphotransferase (1-18:1, 2-18:1), endoplasmic reticulum membrane, encoded by PAPLA_02595.
- diglyceride (1-18:1, 2-18:1) + CDP-ethanolamine → phosphatidylethanolamine (1-18:1, 2-18:1) + H+ + CMP in the endoplasmic reticulum membrane. ethanolaminephosphotransferase (1-18:1, 2-18:1), endoplasmic reticulum membrane, encoded by PAPLA_02595.
- phosphatidylethanolamine (1-18:1, 2-18:1) [endoplasmic reticulum membrane] → 0.74403 phosphatidylethanolamine backbone [cytoplasm] + 0.56492 C18:1 chain [cytoplasm]. phosphatidylethanolamine (1-18:1, 2-18:1) [endoplasmic reticulum membrane] SLIME rxn, no gene assigned.
- diglyceride (1-18:1, 2-18:1) [endoplasmic reticulum membrane] → 0.62098 diglyceride backbone [endoplasmic reticulum membrane] + 0.56492 C18:1 chain [cytoplasm]. diglyceride (1-18:1, 2-18:1) [endoplasmic reticulum membrane] SLIME rxn, no gene assigned.